# Razaxaban hydrochloride (USAN)
KEGG drug D04029

## Properties
  Formula: C24H20F4N8O2. HCl
  Exact mass: 564.1412
  Mol weight: 564.9226

## Efficacy
  Anticoagulant, Antithrombotic, Factor Xa inhibitor

## Targets
  F10

## Pathways of the targets
  Complement and coagulation cascades (hsa04610)

## Class
  Cardiovascular agent
  DG01662  Factor Xa inhibitor
  DG01950  Antithrombotic agent
  DG01662  Factor Xa inhibitor

## Classification
  Target-based classification of drugs > Enzymes > Hydrolases (EC3) > Serine peptidases > F10

## Cross-references
  CAS: 405940-76-3
  PubChem: 17398011
  ChEMBL: CHEMBL558198
  LigandBox: D04029
